Mir216b (MGI:MGI:3640613)
Organism: Mus musculus
Type: Gene Ontology causal activity model

Annotated activities:
- Mir216b acts causally upstream of or within cellular response to amino acid stimulus (occurs in liver) [PMID 20548288]
- Mir216b acts causally upstream of or within cellular response to leukemia inhibitory factor [PMID 20439489]